Automatic matches of the figure's words to Homo sapiens gene names (unchecked): TG, ABCG8, LCAT, ABCA1, PON1, APOA1, CYP7A1

Caption: Schematic diagram showing potential regulatory mechanisms in the liver for the lipid-improving effects of PE in rats fed a high-cholesterol diet. HC, high-cholesterol; PE, 0.8% extruded Portulaca oleracea L. extract; ABCA1, ATP-binding cassette subfamily A1; ABCG1, ATP-binding cassette subfamily G1; ABCG5, ATP-binding cassette subfamily G member 5; ABCG8, ATP-binding cassette subfamily G member 8; AMPK, AMP-activated protein kinase; apoA-1, apolipoprotein A-l; CYP7A1, cholesterol 7 alpha hydroxylase; FXR, farnesoid X receptor; HDL-C, high-density lipoprotein-cholesterol; LCAT, lecithin-cholesterol acyltransferase; LDL-C, low-density lipoprotein-cholesterol; LXRα, liver X receptor alpha; miR, microRNA; PON1, paraoxonase 1; SR-B1, scavenger receptor class B type 1; TBA, total bile acid; TC, total cholesterol; TG, triglyceride.
Paper: Portulaca oleracea L. Extract Regulates Hepatic Cholesterol Metabolism via the AMPK/MicroRNA-33/34a Pathway in Rats Fed a High-Cholesterol Diet. Sojeong Jang, et al. Nutrients. 2022 Aug;14(16):3330. PMC9414803, F4
Pathway figure: Portulaca oleracea L. Extract Regulates Hepatic Cholesterol Metabolism via the AMPK/MicroRNA-33/34a Pathway in Rats Fed a High-Cholesterol Diet
